# CRM1-Survivin mitotic complex

Organism: Homo sapiens

## Subunits
Baculoviral IAP repeat-containing protein 5 (BIRC5, UniProt O15392). Multitasking protein that has dual roles in promoting cell proliferation and preventing apoptosis. Component of a chromosome passage protein complex (CPC) which is essential for chromosome alignment and segregation during mitosis and cytokinesis. Acts as an important regulator of the localization of this complex; directs CPC movement to different locations from the inner centromere during prometaphase to midbody during cytokinesis and participates in the organization of the center spindle by associating with polymerized microtubules. The complex with RAN plays a role in mitotic spindle formation by serving as a physical scaffold to help deliver the RAN effector molecule TPX2 to microtubules. May counteract a default induction of apoptosis in G2/M phase. The acetylated form represses STAT3 transactivation of target gene promoters. May play a role in neoplasia. Inhibitor of CASP3 and CASP7. Isoform 2 and isoform 3 do not appear to play vital roles in mitosis. Isoform 3 shows a marked reduction in its anti-apoptotic effects when compared with the displayed wild-type isoform.
Exportin-1 (XPO1, UniProt O14980). Mediates the nuclear export of cellular proteins (cargos) bearing a leucine-rich nuclear export signal (NES) and of RNAs. In the nucleus, in association with RANBP3, binds cooperatively to the NES on its target protein and to the GTPase RAN in its active GTP-bound form (Ran-GTP). Docking of this complex to the nuclear pore complex (NPC) is mediated through binding to nucleoporins. Upon transit of an nuclear export complex into the cytoplasm, disassembling of the complex and hydrolysis of Ran-GTP to Ran-GDP (induced by RANBP1 and RANGAP1, respectively) cause release of the cargo from the export receptor. The directionality of nuclear export is thought to be conferred by an asymmetric distribution of the GTP- and GDP-bound forms of Ran between the cytoplasm and nucleus. Involved in U3 snoRNA transport from Cajal bodies to nucleoli. Binds to late precursor U3 snoRNA bearing a TMG cap. Several viruses, among them HIV-1, HTLV-1 and influenza A use it to export their unspliced or incompletely spliced RNAs out of the nucleus. Interacts with, and mediates the nuclear export of HIV-1 Rev and HTLV-1 Rex proteins. Involved in HTLV-1 Rex multimerization